Organism: Homo sapiens
Source: Zhong2015, type

Members (16):
MDGA1, MDGA2, NTN1, PLXNB1, PLXNB3, PLXNC1, RGMB, ROBO1, ROBO2, ROBO3, ROBO4, SEMA3E, SEMA3G, SEMA4D, SEMA5A, SLIT2

Category: axonal guidance